Kinetic measurements of one enzymatic reaction
Homo sapiens: ribokinase (EC 2.7.1.15), RBKS (Q9H477). Source: Identification and characterization of human ribokinase and comparison of its properties with E. coli ribokinase and human adenosine kinase (PMID 17585908).
  - forward direction; tissue HT1080 cell; cofactor Mg2+, Phosphate; concentration(Phosphate) 0.01 M, kcat/Km(D-Xylose) 150 M^-1 s^-1, concentration(ATP) 0.005 M, concentration(Mg2+) 0.002 M

Reaction: ATP + D-Xylose <-> ADP + D-Xylose 1-phosphate (SABIO-RK)